Organism: Listeria monocytogenes serovar 1/2a (strain ATCC BAA-679 / EGD-e)

Sub-pathway: FMN from riboflavin (ATP route)
Step 1 of 1: Bifunctional riboflavin kinase/FMN adenylyltransferase, gene ribCF (lmo1329), UniProt Q8Y7F2, EC 2.7.1.26, 2.7.7.2
  riboflavin + ATP = FMN + ADP + H(+) [RHEA:14357] PMID:27672192
  FMN + ATP + H(+) = FAD + diphosphate [RHEA:17237] PMID:27672192
  Function: Catalyzes the phosphorylation of riboflavin to FMN followed by the adenylation of FMN to FAD (PubMed:27672192). Can also catalyze the phosphorylation of the toxic riboflavin analogs 8-demethyl-8-aminoriboflavin (AF) to 8-demethyl-8-aminoriboflavin mononucleotide (AFMN) and roseoflavin (RoF) to roseoflavin mononucleotide (RoFMN), and the adenylation of AFMN to 8-demethyl-8-aminoriboflavin adenine dinucleotide (AFAD) (PubMed:27672192).
  Evidence for the pathway: experimental (PMID:27672192)

Pathway: FMN biosynthesis (cofactor biosynthesis) in Listeria monocytogenes serovar 1/2a (strain ATCC BAA-679 / EGD-e).
